PCAT2 (Homo sapiens): relations recorded in Comparative Toxicogenomics Database

PCAT2 is affected by birabresib [PMID 35486664]; gold molecular entity [PMID 34973136].